# alpha-(1,2-Dihydroxyethyl)-1,2,3,4-tetrahydro-7-hydroxy-9-methoxy-3,4-dioxocyclopenta[c][1]benzopyran-6-acetaldehyde
KEGG compound C19592

Properties
* Formula: C17H16O8
* Exact mass: 348.0845
* Mol weight: 348.30

Reactions
* Aflatoxin B1 dialdehyde <=> alpha-(1,2-Dihydroxyethyl)-1,2,3,4-tetrahydro-7-hydroxy-9-methoxy-3,4-dioxocyclopenta[c][1]benzopyran-6-acetaldehyde (R09413)
* alpha-(1,2-Dihydroxyethyl)-1,2,3,4-tetrahydro-7-hydroxy-9-methoxy-3,4-dioxocyclopenta[c][1]benzopyran-6-acetaldehyde <=> 6-[2,3-Dihydroxy-1-(hydroxymethyl)propyl]-1,2-dihydro-7-hydroxy-9-methoxy-cyclopenta[c][1]benzopyran-3,4-dione (R09415)

Pathways
* Metabolism of xenobiotics by cytochrome P450 (map00980)

Cross-references
* PubChem: 124490264
* ChEBI: 82583
